Activation, Transforming Growth Factor beta pathway leads to Epithelial Mesenchymal Transition
Key event relationship 1653, AOP-Wiki
Upstream event: Activation, Transforming Growth Factor beta pathway
Downstream event: Epithelial Mesenchymal Transition

Part of:
- Latent Transforming Growth Factor beta1 activation leads to pulmonary fibrosis (AOP 241)